PFK1 enzyme module reactions in Escherichia coli
Subsystem of Haiman2020 Functional enzyme states in the E.coli glycolytic proteome metabolic model (BioModels MODEL2012150003), a genome-scale metabolic model of Escherichia coli. It holds 34 reactions and 1 gene.

- E_PFK1 + D-Fructose-6-phosphate <=> E_PFK1_c_f6p in the cytosol. PFK11, encoded by b3916.
- ATP + E_PFK1_c_f6p <=> E_PFK1_c_f6p_atp in the cytosol. PFK13, encoded by b3916.
- E_PFK1_c_f6p_atp <=> E_PFK1_c_fdp_adp in the cytosol. PFK15, encoded by b3916.
- E_PFK1_c_fdp_adp <=> ADP + E_PFK1_c_fdp in the cytosol. PFK14, encoded by b3916.
- E_PFK1_c_fdp <=> E_PFK1 + D-Fructose-1-6-bisphosphate in the cytosol. PFK12, encoded by b3916.
- E_PFK1 + GDP <=> E_PFK1_c_gdp in the cytosol. PFK1_Activation_gdp_88, encoded by b3916.
- E_PFK1_c_gdp + D-Fructose-6-phosphate <=> E_PFK1_c_f6p_gdp in the cytosol. PFK11_84, encoded by b3916.
- ATP + E_PFK1_c_f6p_gdp <=> E_PFK1_c_f6p_atp_gdp in the cytosol. PFK13_84, encoded by b3916.
- E_PFK1_c_f6p_atp_gdp <=> E_PFK1_c_fdp_adp_gdp in the cytosol. PFK15_84, encoded by b3916.
- E_PFK1_c_fdp_adp_gdp <=> ADP + E_PFK1_c_fdp_gdp in the cytosol. PFK14_84, encoded by b3916.
- E_PFK1_c_fdp_gdp <=> E_PFK1_c_gdp + D-Fructose-1-6-bisphosphate in the cytosol. PFK12_84, encoded by b3916.
- E_PFK1_c_gdp + GDP <=> E_PFK1_c_gdp_gdp in the cytosol. PFK1_Activation_gdp_89, encoded by b3916.
- E_PFK1_c_gdp_gdp + D-Fructose-6-phosphate <=> E_PFK1_c_f6p_gdp_gdp in the cytosol. PFK11_85, encoded by b3916.
- ATP + E_PFK1_c_f6p_gdp_gdp <=> E_PFK1_c_f6p_atp_gdp_gdp in the cytosol. PFK13_85, encoded by b3916.
- E_PFK1_c_f6p_atp_gdp_gdp <=> E_PFK1_c_fdp_adp_gdp_gdp in the cytosol. PFK15_85, encoded by b3916.
- E_PFK1_c_fdp_adp_gdp_gdp <=> ADP + E_PFK1_c_fdp_gdp_gdp in the cytosol. PFK14_85, encoded by b3916.
- E_PFK1_c_fdp_gdp_gdp <=> E_PFK1_c_gdp_gdp + D-Fructose-1-6-bisphosphate in the cytosol. PFK12_85, encoded by b3916.
- E_PFK1_c_gdp_gdp + GDP <=> E_PFK1_c_gdp_gdp_gdp in the cytosol. PFK1_Activation_gdp_90, encoded by b3916.
- E_PFK1_c_gdp_gdp_gdp + D-Fructose-6-phosphate <=> E_PFK1_c_f6p_gdp_gdp_gdp in the cytosol. PFK11_86, encoded by b3916.
- ATP + E_PFK1_c_f6p_gdp_gdp_gdp <=> E_PFK1_c_f6p_atp_gdp_gdp_gdp in the cytosol. PFK13_86, encoded by b3916.
- E_PFK1_c_f6p_atp_gdp_gdp_gdp <=> E_PFK1_c_fdp_adp_gdp_gdp_gdp in the cytosol. PFK15_86, encoded by b3916.
- E_PFK1_c_fdp_adp_gdp_gdp_gdp <=> ADP + E_PFK1_c_fdp_gdp_gdp_gdp in the cytosol. PFK14_86, encoded by b3916.
- E_PFK1_c_fdp_gdp_gdp_gdp <=> E_PFK1_c_gdp_gdp_gdp + D-Fructose-1-6-bisphosphate in the cytosol. PFK12_86, encoded by b3916.
- E_PFK1_c_gdp_gdp_gdp + GDP <=> E_PFK1_c_gdp_gdp_gdp_gdp in the cytosol. PFK1_Activation_gdp_91, encoded by b3916.
- E_PFK1_c_gdp_gdp_gdp_gdp + D-Fructose-6-phosphate <=> E_PFK1_c_f6p_gdp_gdp_gdp_gdp in the cytosol. PFK11_87, encoded by b3916.
- ATP + E_PFK1_c_f6p_gdp_gdp_gdp_gdp <=> E_PFK1_c_f6p_atp_gdp_gdp_gdp_gdp in the cytosol. PFK13_87, encoded by b3916.
- E_PFK1_c_f6p_atp_gdp_gdp_gdp_gdp <=> E_PFK1_c_fdp_adp_gdp_gdp_gdp_gdp in the cytosol. PFK15_87, encoded by b3916.
- E_PFK1_c_fdp_adp_gdp_gdp_gdp_gdp <=> ADP + E_PFK1_c_fdp_gdp_gdp_gdp_gdp in the cytosol. PFK14_87, encoded by b3916.
- E_PFK1_c_fdp_gdp_gdp_gdp_gdp <=> E_PFK1_c_gdp_gdp_gdp_gdp + D-Fructose-1-6-bisphosphate in the cytosol. PFK12_87, encoded by b3916.
- E_PFK1 <=> E_PFK1_T in the cytosol. PFK1_TransitionStep, encoded by b3916.
- E_PFK1_T + Phosphoenolpyruvate <=> E_PFK1_T_c_pep in the cytosol. PFK1_Inhibition_pep_92, encoded by b3916.
- E_PFK1_T_c_pep + Phosphoenolpyruvate <=> E_PFK1_T_c_pep_pep in the cytosol. PFK1_Inhibition_pep_93, encoded by b3916.
- E_PFK1_T_c_pep_pep + Phosphoenolpyruvate <=> E_PFK1_T_c_pep_pep_pep in the cytosol. PFK1_Inhibition_pep_94, encoded by b3916.
- E_PFK1_T_c_pep_pep_pep + Phosphoenolpyruvate <=> E_PFK1_T_c_pep_pep_pep_pep in the cytosol. PFK1_Inhibition_pep_95, encoded by b3916.